Relations of Homo sapiens SLC5A8 in Recon X, through Pathway Commons
Pathway Commons derived these pairs by rule from the database's reactions. Any PMIDs belong to those reactions, and may not test the pair.

SLC5A8 catalyses a step that follows the step catalysed by SLC26A4 [PMID 1217270, 12759755]; SLC5A5 [PMID 1217270, 8559252, 8806637, 9171822, 9341168, 10893432 and 6 more].
SLC5A8 catalyses a step that precedes the step catalysed by SLC26A4 [PMID 1217270, 12759755]; SLC5A5 [PMID 1217270, 8559252, 8806637, 9171822, 9341168, 9388506 and 9 more].
SLC5A8 controls transport of the chemical iodide [PMID 1217270, 12107270, 16914891].